a-mature-triacylated-lipoprotein (cpd36970) in ModelSEED biochemistry

formula C9H9NO6R4S, charge 0; SMILES *C(=O)N[C@@H](CSC[C@@H](COC(*)=O)OC(*)=O)C(*)=O

Synonyms: N-acyl-(S-1,2-diacyl-sn-glyceryl)-L-cysteine residue; an N-acyl-(S-diacyl-sn-glyceryl)-L-cysteinyl-[lipoprotein]

MetaCyc a-mature-triacylated-lipoprotein; ChEBI 140657

Formed in:
- Diacylglycerol-Prolipoproteins + L-1-PHOSPHATIDYL-ETHANOLAMINE <=> H+ + 2-ACYL-GPE + a-mature-triacylated-lipoprotein (rxn44381, EC 2.3.1.269)
- Diacylglycerol-Prolipoproteins + Phosphoglycerides <=> H+ + 1-Lyso-phospholipids + a-mature-triacylated-lipoprotein (rxn47280)
- a LolA-lipoprotein complex [inside] <=> a-mature-triacylated-lipoprotein [outside] + a LolA lipoprotein chaperone [inside] (rxn59253)
Consumed in:
- H2O [inside] + ATP [inside] + a-mature-triacylated-lipoprotein [outside] + a LolA lipoprotein chaperone [outside] <=> ADP [inside] + Phosphate [inside] + H+ [inside] + a LolA-lipoprotein complex [outside] (rxn59344)